LPS lipid A biosynthesis in Brucella anthropi (strain ATCC 49188 / DSM 6882 / CCUG 24695 / JCM 21032 / LMG 3331 / NBRC 15819 / NCTC 12168 / Alc 37) (Ochrobactrum anthropi)

Class: Bacterial outer membrane biogenesis

Member: Bifunctional protein GlmU, gene glmU (Oant_3644), UniProt A6X546, EC 2.7.7.23, 2.3.1.157
  alpha-D-glucosamine 1-phosphate + acetyl-CoA = N-acetyl-alpha-D-glucosamine 1-phosphate + CoA + H(+) [RHEA:13725]
  N-acetyl-alpha-D-glucosamine 1-phosphate + UTP + H(+) = UDP-N-acetyl-alpha-D-glucosamine + diphosphate [RHEA:13509]
  Cofactors: Mg(2+)
  Location: Cytoplasm
  Evidence for the pathway: by sequence model
